Possible Homo sapiens genes, matched automatically to the figure's text: SMAD5, SMAD1, SMAD2, SMAD3, CDH2
Possible Mus musculus genes, matched automatically to the figure's text: Smad5, Smad1, Smad2, Smad3, Cdh2

Caption: The proposed mechanism by which proHp inhibits the TGF-β-induced EMT in SK-Hep1 liver cancer cells.
Paper: Prohaptoglobin inhibits the transforming growth factor-β-induced epithelial-to-mesenchymal transition in vitro by increasing Smad1/5 activation and suppressing the Smad2/3 signaling pathway in SK-Hep1 liver cancer cells. Mi-Kyung Oh, et al. PLoS One. 2022;17(5):e0266409. PMC9113573, F6
Pathway figure: Proposed mechanism by which proHp inhibits the TGF-Beta-induced EMT in SK-Hep1 liver cancer cells
